One subsystem of Feist2006_methanogenesis_OptiH2-CO2 (BioModels MODEL5662398146), a genome-scale metabolic model of Methanosarcina barkeri: 88 reactions.

- Glycerol [cytosol] <=> Glycerol [extracellular]. glycerol transport via channel, no gene assigned.
- L-Glutamate [extracellular] + H+ [extracellular] <=> L-Glutamate [cytosol] + H+ [cytosol]. L-glutamate transport via proton symport reversible, no gene assigned.
- ATP [cytosol] + H2O [cytosol] + Phosphate [extracellular] => ADP [cytosol] + H+ [cytosol] + 2 Phosphate [cytosol]. phosphate transport via ABC system (EC 3.6.3.27), no gene assigned.
- ATP [cytosol] + H2O [cytosol] + Mn2+ [extracellular] => ADP [cytosol] + H+ [cytosol] + Mn2+ [cytosol] + Phosphate [cytosol]. manganese transport via ABC system (EC 3.6.3.35), no gene assigned.
- H+ [extracellular] + Riboflavin [extracellular] => H+ [cytosol] + Riboflavin [cytosol]. riboflavin transport in via proton symport, no gene assigned.
- ATP [cytosol] + H2O [cytosol] + Cob I alamin-HBI [extracellular] => ADP [cytosol] + Cob I alamin-HBI [cytosol] + H+ [cytosol] + Phosphate [cytosol]. Cob 1 alamin-HBI transport via ABC system, no gene assigned.
- Glycolaldehyde [extracellular] <=> Glycolaldehyde [cytosol]. Glycoaldehydye reversible transport, no gene assigned.
- H+ [extracellular] + potassium [extracellular] => H+ [cytosol] + potassium [cytosol]. potassium transport in via proton symport, no gene assigned.
- H+ [extracellular] + potassium [extracellular] <=> H+ [cytosol] + potassium [cytosol]. potassium reversible transport via proton symport, no gene assigned.
- 4-Hydroxyphenylacetate [extracellular] + H+ [extracellular] <=> 4-Hydroxyphenylacetate [cytosol] + H+ [cytosol]. ydroxyphenylacetate transport in via proton symporter, no gene assigned.
- Chloride [extracellular] <=> Chloride [cytosol]. chlorideion transport out via diffusion, no gene assigned.
- H2O [cytosol] + Diphosphate [cytosol] => 2 Phosphate [cytosol] + H+ [extracellular]. inorganic diphosphatase one proton translocation (EC 3.6.1.1), no gene assigned.
- ATP [cytosol] + H2O [cytosol] + Thiamin [extracellular] => ADP [cytosol] + H+ [cytosol] + Phosphate [cytosol] + Thiamin [cytosol]. thiamine transport via ABC system, no gene assigned.
- Carbon monoxide [cytosol] <=> Carbon monoxide [extracellular]. CO transporter via diffusion, no gene assigned.
- ATP [cytosol] + H2O [cytosol] + Zinc [extracellular] => ADP [cytosol] + H+ [cytosol] + Phosphate [cytosol] + Zinc [cytosol]. zinc transport via ABC system (EC 3.6.3.5), no gene assigned.
- L-Lysine [cytosol] + H+ [extracellular] <=> H+ [cytosol] + L-Lysine [extracellular]. L-lysine transport out via proton antiport reversible, no gene assigned.
- H+ [extracellular] + L-Leucine [extracellular] <=> H+ [cytosol] + L-Leucine [cytosol]. L-leucine reversible transport via proton symport, no gene assigned.
- CO2 [extracellular] <=> CO2 [cytosol]. CO2 transporter via diffusion, no gene assigned.
- ATP [cytosol] + H+ [cytosol] + H2O [cytosol] => ADP [cytosol] + Phosphate [cytosol] + 2 H+ [extracellular]. H+-exporting ATPase (EC 3.6.3.6), no gene assigned.
- ATP [cytosol] + H2O [cytosol] + Molybdate [extracellular] => ADP [cytosol] + H+ [cytosol] + Molybdate [cytosol] + Phosphate [cytosol]. molybdate transport via ABC system (EC 3.6.3.29), no gene assigned.
- H+ [extracellular] + Pyruvate [extracellular] => H+ [cytosol] + Pyruvate [cytosol]. pyruvate transport in via proton symport, no gene assigned.
- ATP [cytosol] + H2O [cytosol] + 2 Citrate [extracellular] + Fe3+ [extracellular] => ADP [cytosol] + 2 Citrate [cytosol] + Fe3+ [cytosol] + H+ [cytosol] + Phosphate [cytosol]. iron III dicitrate transport via ABC system, no gene assigned.
- Dimethyl sulfide [extracellular] <=> Dimethyl sulfide [cytosol]. Dimethyl sulfide Transport, no gene assigned.
- H+ [extracellular] + Sulfite [extracellular] <=> H+ [cytosol] + Sulfite [cytosol]. sulfate transport exchange via proton symport, no gene assigned.
- D-Gluconate [extracellular] + H+ [extracellular] <=> D-Gluconate [cytosol] + H+ [cytosol]. D-gluconate transport via proton symport reversible, no gene assigned.
- H+ [extracellular] + R -Pantothenate [extracellular] <=> H+ [cytosol] + R -Pantothenate [cytosol]. Pantothenate reversible transport via proton symport, no gene assigned.
- H2O [extracellular] <=> H2O [cytosol]. H2O transport via diffusion, no gene assigned.
- ATP [cytosol] + H2O [cytosol] + Thiosulfate [extracellular] => ADP [cytosol] + H+ [cytosol] + Phosphate [cytosol] + Thiosulfate [cytosol]. thiosulfate transport via ABC system (EC 3.6.3.25), no gene assigned.
- H+ [cytosol] + Indole-3-acetate [cytosol] <=> H+ [extracellular] + Indole-3-acetate [extracellular]. indole-3-acetate transport via proton symport, no gene assigned.
- Ethanolamine [extracellular] + H+ [extracellular] <=> Ethanolamine [cytosol] + H+ [cytosol]. ethanolamine transport in/out via proton symport, no gene assigned.
- H+ [extracellular] + Sulfate [extracellular] => H+ [cytosol] + Sulfate [cytosol]. sulfate transport in via proton symport, no gene assigned.
- H+ [extracellular] + Phenylacetic acid [extracellular] <=> H+ [cytosol] + Phenylacetic acid [cytosol]. phenylacetate transport in via proton symporter, no gene assigned.
- ATP [cytosol] + H2O [cytosol] + Fe2+ [extracellular] => ADP [cytosol] + Fe2+ [cytosol] + H+ [cytosol] + Phosphate [cytosol]. iron II transport via ABC system, no gene assigned.
- Methanol [extracellular] <=> Methanol [cytosol]. Methanol diffusion, no gene assigned.
- Acetate [extracellular] + H+ [extracellular] <=> Acetate [cytosol] + H+ [cytosol]. acetate reversible transport via proton symport, no gene assigned.
- unknown riboflavin degradation product [extracellular] <=> unknown riboflavin degradation product [cytosol]. unknown riboflavin degradation product diffusion, no gene assigned.
- ATP [cytosol] + H2O [cytosol] + Cobinamide [extracellular] => ADP [cytosol] + Cobinamide [cytosol] + H+ [cytosol] + Phosphate [cytosol]. Cobinamide transport via ABC system (EC 3.6.3.33), no gene assigned.
- H+ [extracellular] + monomethylamine [extracellular] <=> H+ [cytosol] + monomethylamine [cytosol]. Monomethylamine symport, no gene assigned.
- L-Alanine [extracellular] + Sodium [extracellular] <=> L-Alanine [cytosol] + Sodium [cytosol]. Alanine-Sodium symporter, no gene assigned.
- R -Acetoin [extracellular] + H+ [extracellular] <=> R -Acetoin [cytosol] + H+ [cytosol]. R -acetoin transport via proton symport, no gene assigned.
- Hydrogen sulfide [extracellular] <=> Hydrogen sulfide [cytosol]. h2s transport diffusion, no gene assigned.
- 4-Aminobenzoate [extracellular] + H+ [extracellular] <=> 4-Aminobenzoate [cytosol] + H+ [cytosol]. 4-Aminobenzoate mitochondrial transport via symport, no gene assigned.
- ATP [cytosol] + H2O [cytosol] + potassium [extracellular] => ADP [cytosol] + potassium [cytosol] + Phosphate [cytosol] + H+ [extracellular]. H+/K+ gastric/non-gastric P-ATPase and ABC ATPase (EC 3.6.3.10, 3.6.3.12), no gene assigned.
- D-Glyceraldehyde [extracellular] <=> D-Glyceraldehyde [cytosol]. Glyceraldehyde facilitated diffusion, no gene assigned.
- Nicotinate [extracellular] => Nicotinate [cytosol]. Nicotinic acid uptake, no gene assigned.
- ATP [cytosol] + H2O [cytosol] + Sodium [cytosol] + potassium [extracellular] => ADP [cytosol] + H+ [cytosol] + potassium [cytosol] + Phosphate [cytosol] + Sodium [extracellular]. Na+/K+ exchanging ATPase 1 (EC 3.6.3.9), no gene assigned.
- H+ [extracellular] + trimethylamine [extracellular] <=> H+ [cytosol] + trimethylamine [cytosol]. Trimethylamine symport, no gene assigned.
- ATP [cytosol] + H2O [cytosol] + Fe3+ [extracellular] => ADP [cytosol] + Fe3+ [cytosol] + H+ [cytosol] + Phosphate [cytosol]. iron III transport via ABC system (EC 3.6.3.30), no gene assigned.
- Urea [extracellular] <=> Urea [cytosol]. Urea transport via facilitate diffusion, no gene assigned.
- S -2-Acetolactate [extracellular] + H+ [extracellular] <=> S -2-Acetolactate [cytosol] + H+ [cytosol]. acetolactate reversible transport via proton symport, no gene assigned.
- methane [extracellular] <=> methane [cytosol]. Methane Transport, no gene assigned.
- H+ [extracellular] + L-Proline [extracellular] => H+ [cytosol] + L-Proline [cytosol]. L-proline transport in via proton symport, no gene assigned.
- ATP [cytosol] + H2O [cytosol] + Sulfate [extracellular] => ADP [cytosol] + H+ [cytosol] + Phosphate [cytosol] + Sulfate [cytosol]. sulfate transport via ABC system (EC 3.6.3.25), no gene assigned.
- Folate [extracellular] + H+ [extracellular] <=> Folate [cytosol] + H+ [cytosol]. folate transport via proton simport, no gene assigned.
- ADP [cytosol] + Phosphate [cytosol] + 4 H+ [extracellular] <=> ATP [cytosol] + 3 H+ [cytosol] + H2O [cytosol]. ATP synthase four protons for one ATP (EC 3.6.3.14), no gene assigned.
- nitrogen [extracellular] <=> nitrogen [cytosol]. Nitrogen exchange diffusion, no gene assigned.
- Ammonium [extracellular] <=> Ammonium [cytosol]. ammonia reversible transport, no gene assigned.
- dimethylamine [extracellular] + H+ [extracellular] <=> dimethylamine [cytosol] + H+ [cytosol]. Dimethylamine symport, no gene assigned.
- ATP [cytosol] + H2O [cytosol] + Glycine betaine [extracellular] => ADP [cytosol] + Glycine betaine [cytosol] + H+ [cytosol] + Phosphate [cytosol]. Glycine betaine transport via ABC system, no gene assigned.
- unknown degradation product of cbl1 for adocbl-HBI synthesis [extracellular] <=> unknown degradation product of cbl1 for adocbl-HBI synthesis [cytosol]. unknown cobalamin degradation product diffusion, no gene assigned.
- ATP [cytosol] + H2O [cytosol] + L-Proline [extracellular] => ADP [cytosol] + H+ [cytosol] + Phosphate [cytosol] + L-Proline [cytosol]. L-proline transport via ABC system, no gene assigned.
- Sulfur [extracellular] <=> Sulfur [cytosol]. sulfur diffusion, no gene assigned.
- 2 ferredoxin reduced 2 4Fe-4S [cytosol] + 3 H+ [cytosol] <=> 2 ferredoxin oxidized 2 4Fe-4S [cytosol] + H2 [cytosol] + H+ [extracellular]. Ech Hydrogenase, no gene assigned.
- H2 [cytosol] <=> H2 [extracellular]. hydrogen transport, no gene assigned.
- 1.8 H+ [cytosol] + methanophenazine oxidized [cytosol] + H2 [extracellular] => methanophenazine reduced [cytosol] + 1.8 H+ [extracellular]. F420-noneducing Hydrogenase, no gene assigned.
- 1.8 H+ [cytosol] + heterodisulfide [cytosol] + methanophenazine reduced [cytosol] => coenzyme b [cytosol] + coenzyme m [cytosol] + methanophenazine oxidized [cytosol] + 1.8 H+ [extracellular]. Heterodisulphide reductase, no gene assigned.
- coenzyme m [cytosol] + N5-methyl-tetrahydrosarcinapterin [cytosol] + 1.7 Sodium [cytosol] <=> tetrahydrosarcinapterin [cytosol] + methylcoenzyme m [cytosol] + 1.7 Sodium [extracellular]. Methyl-H4SPT: coenzyme M methyltransferase, no gene assigned.
- coenzyme ferredoxin 420-2 reduced [cytosol] + 1.8 H+ [cytosol] + methanophenazine oxidized [cytosol] => coenzyme ferredoxin 420-2 oxidized [cytosol] + methanophenazine reduced [cytosol] + 1.8 H+ [extracellular]. F420 Deydrogenase, no gene assigned.
- Biotin [extracellular] + H+ [extracellular] => Biotin [cytosol] + H+ [cytosol]. Biotin uptake, no gene assigned.
- Glycine [extracellular] + Sodium [extracellular] <=> Glycine [cytosol] + Sodium [cytosol]. glycine reversible transport via sodium symport, no gene assigned.
- L-Cysteine [extracellular] + H+ [extracellular] <=> L-Cysteine [cytosol] + H+ [cytosol]. L-cysteine reversible transport via proton symport, no gene assigned.
- Methanethiol [extracellular] <=> Methanethiol [cytosol]. Methanethiol Transport, no gene assigned.
- H+ [extracellular] + L-Isoleucine [extracellular] <=> H+ [cytosol] + L-Isoleucine [cytosol]. L-isoleucine reversible transport via proton symport, no gene assigned.
- H+ [extracellular] + L-Valine [extracellular] <=> H+ [cytosol] + L-Valine [cytosol]. L-valine reversible transport via proton symport, no gene assigned.
- ATP [cytosol] + H2O [cytosol] + Cob I alamin [extracellular] => ADP [cytosol] + Cob I alamin [cytosol] + H+ [cytosol] + Phosphate [cytosol]. Cob 1 alamin transport via ABC system (EC 3.6.3.33), no gene assigned.
- Sodium [cytosol] + H+ [extracellular] <=> H+ [cytosol] + Sodium [extracellular]. sodium proton antiporter H:NA is 1:1, no gene assigned.
- Calcium [cytosol] + Sodium [extracellular] <=> Sodium [cytosol] + Calcium [extracellular]. calcium / sodium antiporter, no gene assigned.
- ATP [cytosol] + H2O [cytosol] + Calcium [extracellular] => ADP [cytosol] + Calcium [cytosol] + H+ [cytosol] + Phosphate [cytosol]. calcium transport via ABC system (EC 3.6.3, 3.6.3.8), no gene assigned.
- ATP [cytosol] + Cu2+ [cytosol] + H2O [cytosol] => ADP [cytosol] + H+ [cytosol] + Phosphate [cytosol] + Cu2+ [extracellular]. Copper export via ATPase (EC 3.6.3, 3.6.3.4), no gene assigned.
- ATP [cytosol] + H2O [cytosol] + Cu2+ [extracellular] => ADP [cytosol] + Cu2+ [cytosol] + H+ [cytosol] + Phosphate [cytosol]. Copper transport via ABC system (EC 3.6.3.4), no gene assigned.
- Co2+ [cytosol] <=> Co2+ [extracellular]. cobalt transport in/out via permease no H+, no gene assigned.
- ATP [cytosol] + H2O [cytosol] + Co2+ [extracellular] => ADP [cytosol] + Co2+ [cytosol] + H+ [cytosol] + Phosphate [cytosol]. Cobalt transport via ABC system, no gene assigned.
- ATP [cytosol] + H2O [cytosol] + magnesium [extracellular] => ADP [cytosol] + H+ [cytosol] + magnesium [cytosol] + Phosphate [cytosol]. magnesium transport via ABC system (EC 3.6.3.2), no gene assigned.
- magnesium [cytosol] <=> magnesium [extracellular]. magnesium transport in/out via permease no H+, no gene assigned.
- ATP [cytosol] + H2O [cytosol] + nickel [extracellular] => ADP [cytosol] + H+ [cytosol] + nickel [cytosol] + Phosphate [cytosol]. nickel transport via ABC system (EC 3.6.3.24), no gene assigned.
- nickel [cytosol] <=> nickel [extracellular]. nickel transport in/out via permease no H+, no gene assigned.
- ATP [cytosol] + Cadmium [cytosol] + H2O [cytosol] => ADP [cytosol] + H+ [cytosol] + Phosphate [cytosol] + Cadmium [extracellular]. cadmium transport out via ABC system (EC 3.6.3.3, 3.6.3.46), no gene assigned.
- ATP [cytosol] + H2O [cytosol] + Cadmium [extracellular] => ADP [cytosol] + Cadmium [cytosol] + H+ [cytosol] + Phosphate [cytosol]. cadmium transport in via ABC system (EC 3.6.3.46), no gene assigned.

Subsystem: Transport reactions